Glycerophosphoryl diester phosphodiesterase (glpQ, b2239, UniProt P09394); also called Glycerophosphodiester phosphodiesterase

Organism: Escherichia coli K-12 MG1655
EC: 3.1.4.46
Location: Periplasm
General function: Involved in glycerophosphodiester phosphodiesterase activity
Specific function: Glycerophosphoryl diester phosphodiesterase hydrolyzes deacylated phospholipids to G3P and the corresponding alcohols

Reactions:
Glycerophosphodiester + Water <=> Alcohol + Glycerol 3-phosphate
a glycerophosphodiester + Water => Hydrogen ion + Alcohol + Glycerol 3-phosphate
A glycerophosphodiester + Water => an alcohol + Glycerol 3-phosphate

Pathways:
glycerol metabolism (PW000914); glycerol metabolism II (PW000915); glycerol metabolism III (sn-glycero-3-phosphoethanolamine) (PW000916); glycerol metabolism IV (glycerophosphoglycerol) (PW000917); glycerol metabolism V (glycerophosphoserine) (PW000918)

Metabolites:
glycerophosphoserine; Benzyl alcohol; Choline; Ethanolamine; Glycerol; Glycerol 3-phosphate; Glycerophosphocholine; Glycerophosphoglycerol; Glycerophosphoserine; Glycerylphosphorylethanolamine; Hydrogen ion; Inositol; L-Serine; Sn-Glycero-3-phospho-1-inositol; sn-glycero-3-phosphocholine; sn-glycero-3-phosphoethanolamine; Water

Gene Ontology:
Function: catalytic activity; glycerophosphodiester phosphodiesterase activity; hydrolase activity; hydrolase activity, acting on ester bonds; phosphoric diester hydrolase activity; phosphoric ester hydrolase activity
Process: alcohol metabolic process; alditol metabolic process; glycerol metabolic process; lipid metabolic process; metabolic process; polyol metabolic process; primary metabolic process; small molecule metabolic process

References:
PMID 9278503, PMID 3329281, PMID 8899705, PMID 16738553, PMID 2829735, PMID 1851953, PMID 9205837